Exosc6 (MGI:MGI:1919794)
Organism: Mus musculus
Type: Gene Ontology causal activity model

Annotated activities:
- Exosc6 acts causally upstream of or within positive regulation of isotype switching [PMID 21255825]